Pathway figure: COXIBs and 2,5-dimethylcelecoxib counteract the hyperactivated Wnt/Beta-catenin pathway and COX-2/PGE2/EP4 signaling in glioblastoma cells
Paper: COXIBs and 2,5-dimethylcelecoxib counteract the hyperactivated Wnt/β-catenin pathway and COX-2/PGE2/EP4 signaling in glioblastoma cells. Aleksandra Majchrzak-Celińska, et al. BMC Cancer. 2021;21:493. PMC8091781, F10
Candidate Homo sapiens genes, from OCR of the figure and alias matching: CTNNB1, APC, GSK3B, CCND1, BIRC5, NEDD9

Caption: COXIBs and 2,5-DMC counteract the hyperactivated Wnt/β-catenin pathway and COX-2/PGE2/EP4 signaling in glioblastoma cells. Arachidonic acid (AA) is released from cell membrane via the action of phospholipase A2 (PLA2) and converted to prostaglandin H2 (PGH2) through the activity of COX-2 enzyme. PGH2 is further transformed to five types of prostanoids, including PGE2. Cellular responses of PGE2 are exerted via four G-protein coupled receptors, including EP4 receptors. The COX-2/PGE2/EP4 axis plays crucial role in GBM development and progression, but it can be counteracted by COXIBs and 2,5-DMC. As presented in our study, COXIBs and 2,5-DMC downregulate the expression of both COX-2 and PGE2 EP4 (important to note - 2,5-DMC is not indicated in this part the Figure for clarity, as it is does not inhibit the enzymatic activity of COX-2). Moreover, the Wnt/β-catenin pathway is hyperactivated in GBM, mostly due to the epigenetic silencing of its extracellular antagonists. In the presence of Wnt ligand, the Frizzled receptors make a complex with low-density lipoprotein receptor-related protein 5 or 6 (LRP5/6) and Disheveled (Dvl), resulting in inhibition of β-catenin phosphorylation and thus ensuing β-catenin stabilization. The degradation complex, consisting of Axin, GSK3β, CK1α and APC is not being formed. Subsequent translocation of β-catenin to the nucleus activates TCF/LEF-mediated transcription of β-catenin target genes including Axin2, c-MYC, CCND1, BIRC5, and NEDD9. COXIBs and 2,5-DMC downregulate their expression, attenuating the Wnt pathway
